Synopsis of FGFR2b-mediated dermal-epithelial signaling in keratinocytes and sebocytes of sebaceous glands
Role of FGFR2-signaling in the pathogenesis of acne. Bodo C Melnik. Dermatoendocrinol. 2009 May-Jun;1(3):141-156. PMC2835907, F3

Synopsis of FGFR2b-mediated dermal-epithelial signaling in keratinocytes and sebocytes of sebaceous glands. DHT-stimulated fibroblasts increase the expression of FGF7 and FGF10 which bind to epithelial FGFR2b. FGFR2b signaling increases expression of Shh which activates Gli-dependent MC5R, involved in sebocyte differentiation and lipogenesis. Both, FGFR2b as well as IGF1R activate MAPK- and PI3K-dependent pathways, especially the upregulation of SREBP-1, the major transcription factor of lipogenesis. Androgen-mediated upregulation of EGFR-signal transduction increases the transcription factor p63 which induces synthesis of FGFR2b. IGF-1 stimulates 5α-recuctase activity. IGF-1 activates AR by PI3K-dependent phosphorylation of Foxo-1. Keratinoycyte-derived IL-1α induces dermal expression of FGF7 thereby upregulating keratinocyte proliferation in a double paracrine pathway.

Possible Homo sapiens genes, matched automatically to the figure's text: SHH, CCND1, EGFR, IGF1R, EGF, FGF7, FGF10, IGF1, AR
Possible Mus musculus genes, matched automatically to the figure's text: Shh, Ccnd1, Egfr, Igf1r, Egf, Fgf7, Fgf10, Ar
